p65-IkappaBalpha-beta-arrestin-iNOS complex
Mus musculus, CORUM

Synonyms: Rela-Nfkbia-Arrb2-Nos2 complex
Functions: nitric oxide mediated signal transduction
Cell line: HEK-293 cells
Purification: coimmunoprecipitation
Reference: PMID 21464294

Subunits (4):
- Nfkbia (nuclear factor of kappa light polypeptide gene enhancer in B cells inhibitor, alpha): NF-kappa-B inhibitor alpha
- Nos2 (nitric oxide synthase 2, inducible): Nitric oxide synthase, inducible
- Rela (Rela proto-oncogene, NFKB subunit): Transcription factor p65
- Arrb2 (arrestin, beta 2): Beta-arrestin-2
